Curated chemical-gene interactions, Comparative Toxicogenomics Database (part 4 of 5)
Organism: Homo sapiens

- [the compound co-treated with perfluorooctane sulfonic acid co-treated with Dichlorodiphenyl Dichloroethylene co-treated with 2,4,5,2',4',5'-hexachlorobiphenyl co-treated with Hexachlorobenzene] results in increased cell chemotaxis, in Ovary, Cell Line, Tumor, Spheroids, Cellular (PMID 33571556)
- the compound results in increased cell chemotaxis, in Breast, Epithelial Cells, Cell Line (PMID 32700164)
- the compound results in increased cell chemotaxis, in Granulosa Cells, Cell Line, Transformed (PMID 35346789)
- [the compound co-treated with perfluorooctane sulfonic acid co-treated with perfluorodecanoic acid co-treated with perfluoro-n-nonanoic acid co-treated with perfluorohexanesulfonic acid co-treated with perfluoroundecanoic acid] results in decreased cell death, in Bone and Bones, Cell Line, Tumor (PMID 26599974)
- the compound results in increased cell death, in Trophoblasts, Cells, Cultured (PMID 37738295)
- the compound results in increased cell death, in Hep G2 Cells (PMID 39933616)
- Fulvestrant inhibits the reaction [the compound promotes the reaction [Estradiol results in increased cell growth]], in Breast, Cell Line, Tumor (PMID 26234195)
- the compound affects cell growth, in Breast, Epithelial Cells, Cell Line (PMID 29502166)
- the compound promotes the reaction [Estradiol results in increased cell growth], in Breast, Cell Line, Tumor (PMID 26234195)
- U 0126 inhibits the reaction [the compound promotes the reaction [Estradiol results in increased cell growth]], in Breast, Cell Line, Tumor (PMID 26234195)
- 4-methyl-N1-(3-phenylpropyl)benzene-1,2-diamine inhibits the reaction [the compound results in increased cell migration], in Ovary, Cell Line, Tumor (PMID 29753068)
- [the compound co-treated with perfluorooctane sulfonic acid co-treated with Dichlorodiphenyl Dichloroethylene co-treated with 2,4,5,2',4',5'-hexachlorobiphenyl co-treated with Hexachlorobenzene] results in increased cell migration, in Ovary, Cell Line, Tumor (PMID 33571556)
- the compound results in increased cell migration, in Breast, Epithelial Cells, Cell Line (PMID 29502166, 32700164)
- the compound results in increased cell migration, in Ovary, Cell Line, Tumor (PMID 29753068, 33571556)
- the compound results in increased cell migration, in Granulosa Cells, Cell Line, Transformed (PMID 35346789)
- [bisphenol A co-treated with bisphenol S co-treated with perfluorooctane sulfonic acid co-treated with the compound] results in increased cell population proliferation, in Fetus, Membranes, Mesenchymal Stem Cells, Cells, Cultured (PMID 37834465)
- GW 6471 inhibits the reaction [the compound results in increased cell population proliferation], in Breast, Epithelial Cells, Cell Line (PMID 29502166)
- the compound affects cell population proliferation, in Granulosa Cells, Cell Line, Transformed (PMID 35346789)
- the compound promotes the reaction [Estradiol results in increased cell population proliferation], in Breast, Cell Line, Tumor (PMID 26234195)
- the compound results in decreased cell population proliferation, in Liver, Cell Line (PMID 23978341)
- the compound results in increased cell population proliferation, in Breast, Epithelial Cells, Cell Line (PMID 29502166, 32700164)
- the compound results in increased cell population proliferation, in Amniotic Fluid, Stem Cells, Cells, Cultured (PMID 37834465)
- the compound affects cellular calcium ion homeostasis, in Liver, Cell Line, Transformed (PMID 35123991)
- Carbenoxolone promotes the reaction [the compound results in decreased cellular metabolic process], in Granulosa Cells, Cell Line (PMID 32971237)
- Carbenoxolone promotes the reaction [the compound results in decreased cellular metabolic process], in Granulosa Cells, Cells, Cultured (PMID 32971237)
- [perfluorooctane sulfonic acid co-treated with the compound co-treated with perfluorohexanesulfonic acid] results in increased cellular metabolic process, in Liver, Cell Line, Tumor (PMID 38117326)
- [perfluorooctane sulfonic acid co-treated with the compound co-treated with perfluoro-n-nonanoic acid co-treated with perfluorohexanesulfonic acid] results in increased cellular metabolic process, in Liver, Cell Line, Tumor (PMID 38117326)
- the compound affects cellular metabolic process, in Liver, Cell Line, Tumor (PMID 32253466)
- the compound affects cellular metabolic process, in Granulosa Cells, Cell Line, Transformed (PMID 35346789)
- [the compound co-treated with perfluorooctane sulfonic acid co-treated with Dichlorodiphenyl Dichloroethylene co-treated with 2,4,5,2',4',5'-hexachlorobiphenyl co-treated with Hexachlorobenzene] results in increased cellular metabolic process, in Granulosa Cells, Cell Line, Transformed, Mitochondria (PMID 34311058)
- the compound results in decreased cellular metabolic process, in Stem Cells, Hepatocytes (PMID 31809754)
- the compound results in decreased cellular metabolic process, in Hep G2 Cells (PMID 32068100, 36336871)
- the compound results in decreased cellular metabolic process, in Pancreas, Cell Line, Tumor (PMID 33422635)
- the compound results in decreased cellular metabolic process, in Neurons, Cell Line, Tumor (PMID 34029635)
- the compound results in decreased cellular metabolic process, in Granulosa Cells, Cells, Cultured (PMID 32971237)
- the compound results in decreased cellular metabolic process, in Granulosa Cells, Cell Line (PMID 32971237)
- the compound results in decreased cellular metabolic process, in Liver, Cell Line, Transformed (PMID 35123991)
- the compound results in decreased cellular metabolic process, in Lymphoid Tissue, Cell Line, Tumor (PMID 36326898)
- the compound results in decreased cellular metabolic process, in Hepatocytes, Cell Line (PMID 36864359)
- the compound results in decreased cellular metabolic process, in Astrocytes, Cell Line, Transformed (PMID 33569802)
- the compound results in decreased cellular metabolic process, in HaCaT Cells (PMID 36336871)
- the compound results in decreased cellular metabolic process, in B-Lymphocytes, Cell Line, Tumor (PMID 38549690)
- the compound results in increased cellular metabolic process, in Liver, Cell Line, Tumor (PMID 38117326)
- Tretinoin inhibits the reaction [the compound results in decreased cellular metabolic process], in Granulosa Cells, Cell Line (PMID 32971237)
- Tretinoin inhibits the reaction [the compound results in decreased cellular metabolic process], in Granulosa Cells, Cells, Cultured (PMID 32971237)
- Verteporfin affects the reaction [the compound affects cellular metabolic process], in Granulosa Cells, Cell Line, Transformed (PMID 35346789)
- [the compound results in increased ceramide metabolic process] which results in increased abundance of Ceramides, in Liver (PMID 34627976)
- the compound results in increased cholesterol biosynthetic process, in Plasma (PMID 20123614)
- the compound affects cholesterol homeostasis, in Serum (PMID 18000414, 20819969, 23685825)
- the compound affects cholesterol homeostasis, in Blood (PMID 23441227)
- [the compound affects cholesterol homeostasis] which results in increased abundance of Cholesterol, in Serum (PMID 36174755)
- [the compound affects cholesterol homeostasis] which results in increased abundance of Cholesterol, LDL, in Serum (PMID 36174755)
- the compound affects cholesterol metabolic process, in Serum (PMID 19846564, 32971418)
- the compound affects cholesterol metabolic process, in Liver, Cell Line, Tumor (PMID 32253466)
- [the compound affects cholesterol metabolic process] which results in decreased abundance of Cholesterol, in Liver, Cell Line, Tumor (PMID 32253466)
- [Plasticizers co-treated with Cosmetics co-treated with Flame Retardants co-treated with the compound co-treated with Phytoestrogens] affects citrate metabolic process, in MCF-7 Cells (PMID 33325755)
- [[Plasticizers co-treated with Cosmetics co-treated with Flame Retardants co-treated with the compound co-treated with Phytoestrogens] affects citrate metabolic process] which affects the abundance of Citric Acid, in MCF-7 Cells (PMID 33325755)
- the compound affects cognition, in Brain (PMID 32272335)
- [the compound results in increased corticotropin-releasing hormone secretion] which results in increased secretion of CRH protein, in Plasma (PMID 33824413)
- [Plasticizers co-treated with Cosmetics co-treated with Flame Retardants co-treated with the compound co-treated with Phytoestrogens] affects creatine metabolic process, in MCF-7 Cells (PMID 33325755)
- [[Plasticizers co-treated with Cosmetics co-treated with Flame Retardants co-treated with the compound co-treated with Phytoestrogens] affects creatine metabolic process] which affects the abundance of Phosphocreatine, in MCF-7 Cells (PMID 33325755)
- [Plasticizers co-treated with Cosmetics co-treated with Flame Retardants co-treated with the compound co-treated with Phytoestrogens] affects CTP metabolic process, in MCF-7 Cells (PMID 33325755)
- [[Plasticizers co-treated with Cosmetics co-treated with Flame Retardants co-treated with the compound co-treated with Phytoestrogens] affects CTP metabolic process] which affects the abundance of Cytidine Triphosphate, in MCF-7 Cells (PMID 33325755)
- the compound results in increased cysteine-type endopeptidase activity involved in apoptotic process, in Neurons, Cell Line, Tumor (PMID 34029635)
- the compound affects cytosine metabolic process, in Neurons, Cell Line, Tumor (PMID 34029635)
- [the compound affects cytosine metabolic process] which results in decreased abundance of 5-Methylcytosine, in Neurons, Cell Line, Tumor (PMID 34029635)
- [the compound results in decreased dehydroepiandrosterone secretion] which results in decreased abundance of Dehydroepiandrosterone, in Fetal Blood (PMID 27219028)
- the compound results in decreased developmental growth, in Body Regions (PMID 27553991)
- the compound results in decreased developmental process involved in reproduction (PMID 34171588)
- the compound results in increased DNA methylation, in Breast, Epithelial Cells, Cell Line (PMID 32700164)
- [[Fluorocarbons results in increased abundance of the compound] which affects epigenetic regulation of gene expression] which affects DNA methylation on cytosine within a CG sequence, in Placenta (PMID 39862910)
- the compound affects DNA methylation on cytosine within a CG sequence, in Fetal Blood (PMID 33356526)
- the compound affects DNA methylation on cytosine within a CG sequence, in Fetal Blood, Blood Cells (PMID 35266797)
- the compound affects DNA methylation on cytosine within a CG sequence, in Serum, Leukocytes (PMID 35266797)
- the compound results in decreased embryonic body morphogenesis, in Embryoid Bodies (PMID 34134420)
- [the compound co-treated with perfluorooctane sulfonic acid co-treated with Dichlorodiphenyl Dichloroethylene co-treated with 2,4,5,2',4',5'-hexachlorobiphenyl co-treated with Hexachlorobenzene] results in decreased establishment of endothelial barrier, in Ovary, Cell Line, Tumor, Spheroids, Cellular (PMID 33571556)
- [Plasticizers co-treated with Cosmetics co-treated with Flame Retardants co-treated with the compound co-treated with Phytoestrogens] affects ethanolamine metabolic process, in MCF-7 Cells (PMID 33325755)
- [[Plasticizers co-treated with Cosmetics co-treated with Flame Retardants co-treated with the compound co-treated with Phytoestrogens] affects ethanolamine metabolic process] which affects the abundance of phosphorylethanolamine, in MCF-7 Cells (PMID 33325755)
- [[perfluorooctane sulfonic acid co-treated with the compound co-treated with perfluorohexanoic acid] results in increased exosomal secretion] which results in increased miRNA transport, in Liver, Hep G2 Cells, Extracellular Vesicles (PMID 37851381)
- the compound affects fatty acid metabolic process, in Neurons, Cell Line, Tumor (PMID 34029635)
- [the compound affects fatty acid metabolic process] which results in increased abundance of 10-hydroxydecanoic acid, in Neurons, Cell Line, Tumor (PMID 34029635)
- [Plasticizers co-treated with Cosmetics co-treated with Flame Retardants co-treated with the compound co-treated with Phytoestrogens] affects fatty acid metabolic process, in MCF-7 Cells (PMID 33325755)
- [[Plasticizers co-treated with Cosmetics co-treated with Flame Retardants co-treated with the compound co-treated with Phytoestrogens] affects fatty acid metabolic process] which affects the abundance of stearic acid, in MCF-7 Cells (PMID 33325755)
- [the compound affects mitotic cell cycle process] which results in decreased G0 to G1 transition, in Breast, Epithelial Cells, Cell Line (PMID 32700164)
- [the compound affects mitotic cell cycle process] which results in increased G2/M transition of mitotic cell cycle, in Breast, Epithelial Cells, Cell Line (PMID 32700164)
- [Carbenoxolone co-treated with the compound] affects gap junction channel activity, in Granulosa Cells, Cell Line (PMID 32971237)
- [[Carbenoxolone co-treated with the compound] affects gap junction channel activity] which results in decreased transport of lucifer yellow, in Granulosa Cells, Cell Line (PMID 32971237)
- the compound affects gap junction channel activity, in Granulosa Cells, Cell Line (PMID 32971237)
- [the compound affects gap junction channel activity] which results in decreased transport of lucifer yellow, in Granulosa Cells, Cell Line (PMID 32971237)
- Tretinoin inhibits the reaction [[the compound affects gap junction channel activity] which results in decreased transport of lucifer yellow], in Granulosa Cells, Cell Line (PMID 32971237)
- [Plasticizers co-treated with Cosmetics co-treated with Flame Retardants co-treated with the compound co-treated with Phytoestrogens] affects GDP-mannose metabolic process, in MCF-7 Cells (PMID 33325755)
- [[Plasticizers co-treated with Cosmetics co-treated with Flame Retardants co-treated with the compound co-treated with Phytoestrogens] affects GDP-mannose metabolic process] which affects the abundance of Guanosine Diphosphate Mannose, in MCF-7 Cells (PMID 33325755)
- [Plasticizers co-treated with Cosmetics co-treated with Flame Retardants co-treated with the compound co-treated with Phytoestrogens] affects GDP metabolic process, in MCF-7 Cells (PMID 33325755)
- [[Plasticizers co-treated with Cosmetics co-treated with Flame Retardants co-treated with the compound co-treated with Phytoestrogens] affects GDP metabolic process] which affects the abundance of Guanosine Diphosphate, in MCF-7 Cells (PMID 33325755)
- the compound results in decreased glomerular filtration, in Kidney (PMID 23482063, 26590127, 27529882)
- [the compound affects glucose homeostasis] which affects the abundance of Glucose, in Plasma (PMID 36964247)
- [the compound co-treated with perfluorooctane sulfonic acid co-treated with Dichlorodiphenyl Dichloroethylene co-treated with 2,4,5,2',4',5'-hexachlorobiphenyl co-treated with Hexachlorobenzene] results in decreased glucose import, in Granulosa Cells, Cell Line, Transformed (PMID 34311058)
- the compound affects glucose metabolic process, in Blood (PMID 32892005)
- [the compound affects glucose metabolic process] which affects the abundance of Blood Glucose, in Plasma (PMID 33993001)
- [Plasticizers co-treated with Cosmetics co-treated with Flame Retardants co-treated with the compound co-treated with Phytoestrogens] affects glucose metabolic process, in MCF-7 Cells (PMID 33325755)
- [[Plasticizers co-treated with Cosmetics co-treated with Flame Retardants co-treated with the compound co-treated with Phytoestrogens] affects glucose metabolic process] which affects the abundance of glucose-1,6-bisphosphate, in MCF-7 Cells (PMID 33325755)
- [Monocrotophos co-treated with the compound] affects glutamate metabolic process, in Astrocytes, Cell Line, Transformed (PMID 33569802)
- [[Monocrotophos co-treated with the compound] affects glutamate metabolic process] which results in increased abundance of Glutamic Acid, in Astrocytes, Cell Line, Transformed (PMID 33569802)
- the compound affects glutamate metabolic process, in Neurons, Cell Line, Tumor (PMID 34029635)
- the compound affects glutamate metabolic process, in Astrocytes, Cell Line, Transformed (PMID 33569802)
- [the compound affects glutamate metabolic process] which results in decreased abundance of Pyrrolidonecarboxylic Acid, in Neurons, Cell Line, Tumor (PMID 34029635)
- [the compound affects glutamate metabolic process] which results in increased abundance of Glutamic Acid, in Astrocytes, Cell Line, Transformed (PMID 33569802)
- [Plasticizers co-treated with Cosmetics co-treated with Flame Retardants co-treated with the compound co-treated with Phytoestrogens] affects glutamate metabolic process, in MCF-7 Cells (PMID 33325755)
- [[Plasticizers co-treated with Cosmetics co-treated with Flame Retardants co-treated with the compound co-treated with Phytoestrogens] affects glutamate metabolic process] which affects the abundance of Glutamic Acid, in MCF-7 Cells (PMID 33325755)
- [[Plasticizers co-treated with Cosmetics co-treated with Flame Retardants co-treated with the compound co-treated with Phytoestrogens] affects glutamate metabolic process] which affects the abundance of N-acetylglutamic acid, in MCF-7 Cells (PMID 33325755)
- [[Plasticizers co-treated with Cosmetics co-treated with Flame Retardants co-treated with the compound co-treated with Phytoestrogens] affects glutamate metabolic process] which affects the abundance of Pyrrolidonecarboxylic Acid, in MCF-7 Cells (PMID 33325755)
- the compound affects glutathione metabolic process, in Pancreas, Cell Line, Tumor (PMID 33422635)
- the compound affects glutathione metabolic process, in Neurons, Cell Line, Tumor (PMID 34029635)
- [the compound affects glutathione metabolic process] which results in increased abundance of Glutathione, in Pancreas, Cell Line, Tumor (PMID 33422635)
- [Plasticizers co-treated with Cosmetics co-treated with Flame Retardants co-treated with the compound co-treated with Phytoestrogens] affects glutathione metabolic process, in MCF-7 Cells (PMID 33325755)
- [[Plasticizers co-treated with Cosmetics co-treated with Flame Retardants co-treated with the compound co-treated with Phytoestrogens] affects glutathione metabolic process] which affects the abundance of Glutathione, in MCF-7 Cells (PMID 33325755)
- [[Plasticizers co-treated with Cosmetics co-treated with Flame Retardants co-treated with the compound co-treated with Phytoestrogens] affects glutathione metabolic process] which affects the abundance of Glutathione Disulfide, in MCF-7 Cells (PMID 33325755)
- [Plasticizers co-treated with Cosmetics co-treated with Flame Retardants co-treated with the compound co-treated with Phytoestrogens] affects glycerol-3-phosphate biosynthetic process, in MCF-7 Cells (PMID 33325755)
- [[Plasticizers co-treated with Cosmetics co-treated with Flame Retardants co-treated with the compound co-treated with Phytoestrogens] affects glycerol-3-phosphate biosynthetic process] which affects the abundance of alpha-glycerophosphoric acid, in MCF-7 Cells (PMID 33325755)
- [Plasticizers co-treated with Cosmetics co-treated with Flame Retardants co-treated with the compound co-treated with Phytoestrogens] affects glycine metabolic process, in MCF-7 Cells (PMID 33325755)
- [[Plasticizers co-treated with Cosmetics co-treated with Flame Retardants co-treated with the compound co-treated with Phytoestrogens] affects glycine metabolic process] which affects the abundance of Glycine, in MCF-7 Cells (PMID 33325755)
- [Plasticizers co-treated with Cosmetics co-treated with Flame Retardants co-treated with the compound co-treated with Phytoestrogens] affects GTP metabolic process, in MCF-7 Cells (PMID 33325755)
- [[Plasticizers co-treated with Cosmetics co-treated with Flame Retardants co-treated with the compound co-treated with Phytoestrogens] affects GTP metabolic process] which affects the abundance of Guanosine Triphosphate, in MCF-7 Cells (PMID 33325755)
- the compound affects guanine metabolic process, in Neurons, Cell Line, Tumor (PMID 34029635)
- [the compound affects guanine metabolic process] which results in decreased abundance of 7-methylguanine, in Neurons, Cell Line, Tumor (PMID 34029635)
- [the compound affects guanine metabolic process] which results in decreased abundance of Guanine, in Neurons, Cell Line, Tumor (PMID 34029635)
- the compound results in increased heterochromatin formation, in Pluripotent Stem Cells (PMID 26339649)
- the compound affects heterocycle metabolic process, in Neurons, Cell Line, Tumor (PMID 34029635)
- [the compound affects heterocycle metabolic process] which results in increased abundance of tetrazepam, in Neurons, Cell Line, Tumor (PMID 34029635)
- the compound promotes the reaction [ALB protein modified form results in increased histamine secretion], in Blood, Cell Line, Tumor (PMID 27682001)
- [the compound promotes the reaction [ALB protein modified form results in increased mast cell degranulation]] which results in increased histamine secretion, in Blood, Cell Line, Tumor (PMID 27682001)
- the compound results in decreased histone H3-K4 trimethylation, in Breast, Epithelial Cells, Cell Line (PMID 32700164)
- the compound results in decreased histone H3-K9 dimethylation, in Breast, Epithelial Cells, Cell Line (PMID 32700164)
- the compound results in decreased humoral immune response mediated by circulating immunoglobulin, in Serum (PMID 22274686, 26041029)
- the compound results in decreased IgG immunoglobulin complex, circulating, in Serum (PMID 27501995)
- the compound results in decreased inflammatory response, in Plasma (PMID 32916415)
- [Plasticizers co-treated with Cosmetics co-treated with Flame Retardants co-treated with the compound co-treated with Phytoestrogens] affects lactate metabolic process, in MCF-7 Cells (PMID 33325755)
- [[Plasticizers co-treated with Cosmetics co-treated with Flame Retardants co-treated with the compound co-treated with Phytoestrogens] affects lactate metabolic process] which affects the abundance of Lactic Acid, in MCF-7 Cells (PMID 33325755)
- the compound results in decreased lactation, in Mammary Glands, Human (PMID 27179585)
- the compound affects lactone metabolic process, in Neurons, Cell Line, Tumor (PMID 34029635)
- [the compound affects lactone metabolic process] which results in increased abundance of camphanic acid, in Neurons, Cell Line, Tumor (PMID 34029635)
- [the compound results in decreased activity of GPT protein] which results in decreased L-alanine:2-oxoglutarate aminotransferase activity, in Plasma (PMID 29156323)
- the compound affects learning, in Brain (PMID 32521479)
- the compound affects leucine metabolic process, in Neurons, Cell Line, Tumor (PMID 34029635)
- [the compound affects leucine metabolic process] which results in decreased abundance of beta-leucine, in Neurons, Cell Line, Tumor (PMID 34029635)
- [Plasticizers co-treated with Cosmetics co-treated with Flame Retardants co-treated with the compound co-treated with Phytoestrogens] affects leucine metabolic process, in MCF-7 Cells (PMID 33325755)
- [[Plasticizers co-treated with Cosmetics co-treated with Flame Retardants co-treated with the compound co-treated with Phytoestrogens] affects leucine metabolic process] which affects the abundance of Leucine, in MCF-7 Cells (PMID 33325755)
- the compound affects linoleic acid metabolic process, in Serum (PMID 33991873)
- the compound affects lipid catabolic process, in Pancreas, Cell Line, Tumor (PMID 33422635)
- [the compound affects lipid catabolic process] which results in increased abundance of Malondialdehyde, in Pancreas, Cell Line, Tumor (PMID 33422635)
- the compound promotes the reaction [Oleic Acid results in increased lipid droplet formation], in Hepatocytes, Cell Line, Tumor (PMID 36251517)
- the compound results in increased lipid droplet formation, in Hepatocytes, Cell Line, Tumor (PMID 32353385)
- the compound results in increased lipid droplet formation, in Hep G2 Cells (PMID 39778647)
- the compound results in decreased lipid homeostasis, in Hepatocytes, Cell Line, Tumor (PMID 32353385)
- [the compound results in decreased lipid homeostasis] which results in increased abundance of Diglycerides, in Hepatocytes, Cell Line, Tumor (PMID 32353385)
- [the compound results in decreased lipid homeostasis] which results in increased abundance of Phosphatidylcholines, in Hepatocytes, Cell Line, Tumor (PMID 32353385)
- [the compound results in decreased lipid homeostasis] which results in increased abundance of Triglycerides, in Hepatocytes, Cell Line, Tumor (PMID 32353385)
- the compound affects lipid metabolic process, in Plasma (PMID 33113464)
- the compound affects lipid metabolic process, in Fetal Blood (PMID 32634666)
- [Plasticizers co-treated with Cosmetics co-treated with Flame Retardants co-treated with the compound co-treated with Phytoestrogens] affects lipid metabolic process, in MCF-7 Cells (PMID 33325755)
- the compound affects L-phenylalanine metabolic process, in Neurons, Cell Line, Tumor (PMID 34029635)
- [Plasticizers co-treated with Cosmetics co-treated with Flame Retardants co-treated with the compound co-treated with Phytoestrogens] affects malate metabolic process, in MCF-7 Cells (PMID 33325755)
- [[Plasticizers co-treated with Cosmetics co-treated with Flame Retardants co-treated with the compound co-treated with Phytoestrogens] affects malate metabolic process] which affects the abundance of malic acid, in MCF-7 Cells (PMID 33325755)
- the compound promotes the reaction [ALB protein modified form results in increased mast cell degranulation], in Blood, Cell Line, Tumor (PMID 27682001)
- [the compound promotes the reaction [ALB protein modified form results in increased mast cell degranulation]] which results in increased secretion of HEXB protein, in Blood, Cell Line, Tumor (PMID 27682001)
- the compound affects menopause, in Genitalia, Female (PMID 27529882)
- the compound results in increased menopause, in Genitalia, Female (PMID 21411548, 39510233)
- [the compound co-treated with perfluorooctane sulfonic acid co-treated with Dichlorodiphenyl Dichloroethylene co-treated with 2,4,5,2',4',5'-hexachlorobiphenyl co-treated with Hexachlorobenzene] results in increased mitochondrion organization, in Granulosa Cells, Cell Line, Transformed, Mitochondria (PMID 34311058)
- the compound affects mitotic cell cycle process, in Breast, Epithelial Cells, Cell Line (PMID 32700164)
- [the compound affects mitotic cell cycle process] which results in increased mitotic S phase, in Breast, Epithelial Cells, Cell Line (PMID 32700164)
- [bisphenol A co-treated with methylparaben co-treated with the compound] results in increased mitotic S phase, in Breast, Epithelial Cells, Cell Line (PMID 29846718)

Compound: perfluorooctanoic acid (MeSH C023036)
